MNXR96344: Biotin synthase

Reaction: (4R,5S)-dethiobiotin (MNXM1020) + [2Fe-2S](2+) (MNXM1107419) + S-adenosyl-L-methionine (MNXM1363767) = 5'-deoxyadenosine (MNXM1103313) + [2Fe-1S] desulfurated iron-sulfur cluster (MNXM147395) + biotin (MNXM304) + L-methionine (MNXM738804)
Not balanced or not checked.
Compounds:
- (4R,5S)-dethiobiotin (MNXM1020; chebi:149473), C10H17N2O3, charge -1, SMILES C[C@@H]1NC(=O)N[C@@H]1CCCCCC(=O)[O-]
- [2Fe-2S](2+) (MNXM1107419; chebi:33737), Fe2S2, charge 2, SMILES S1[Fe+]S[Fe+]1
- S-adenosyl-L-methionine (MNXM1363767; chebi:59789), C15H23N6O5S, charge 1, SMILES C[S+](CC[C@H]([NH3+])C(=O)[O-])C[C@H]1O[C@@H](N2C=NC3=C2N=CN=C3N)[C@H](O)[C@@H]1O
- 5'-deoxyadenosine (MNXM1103313; chebi:17319), C10H13N5O3, charge 0, SMILES C[C@H]1O[C@@H](N2C=NC3=C2N=CN=C3N)[C@H](O)[C@@H]1O
- [2Fe-1S] desulfurated iron-sulfur cluster (MNXM147395; biggM:2fe1s)
- biotin (MNXM304; chebi:57586), C10H15N2O3S, charge -1, SMILES O=C([O-])CCCC[C@@H]1SC[C@@H]2NC(=O)N[C@@H]21
- L-methionine (MNXM738804; chebi:57844), C5H11NO2S, charge 0, SMILES CSCC[C@H]([NH3+])C(=O)[O-]

The same reaction in each source database:
- BiGG BTS5 (Biotin synthase): [2Fe-1S] desulfurated iron-sulfur cluster + Biotin + 5'-Deoxyadenosine + H+ + L-Methionine = [2Fe-2S] iron-sulfur cluster + S-Adenosyl-L-methionine + Dethiobiotin
